Autophagosome_formation
Type: phenotype
Organism: Homo sapiens
Identifier: SIGNOR-PH36

Curated causal relations that act on it:
ATG12 (Ubiquitin-like protein ATG12) up-regulates Autophagosome_formation (phenotype) (indirect).
  Evidence (PMID 23321721; Saccharomyces cerevisiae): Dissecting the role of the Atg12-Atg5-Atg16 complex during autophagosome formation

ATG12/5/16L1 (complex: ATG12, ATG16L1, ATG5) up-regulates Autophagosome_formation (phenotype) (indirect).
  Evidence (PMID 23321721; in vitro): Dissecting the role of the Atg12-Atg5-Atg16 complex during autophagosome formation

ATG2A (Autophagy-related protein 2 homolog A) up-regulates Autophagosome_formation (phenotype) (indirect).
  Evidence (PMID 28561066; Homo sapiens, U2-OS cell): WIPI4 interacts with ATG2, AMPK and ULK1. Upon starvation and AMPK activation, WIPI4-ATG2 dissociates from AMPK and ULK1 and localizes at nascent autophagosomes, potentially supporting further autophagosome maturation.

ATG2B (Autophagy-related protein 2 homolog B) up-regulates Autophagosome_formation (phenotype) (indirect).
  Evidence (PMID 28561066; Homo sapiens, U2-OS cell): WIPI4 interacts with ATG2, AMPK and ULK1. Upon starvation and AMPK activation, WIPI4-ATG2 dissociates from AMPK and ULK1 and localizes at nascent autophagosomes, potentially supporting further autophagosome maturation.

BECN1 (Beclin-1) up-regulates Autophagosome_formation (phenotype) (indirect).
  Evidence (PMID 20921139; Homo sapiens, fibroma cell): Autophagy initiation signaling requires both the ULK1 kinase and the BECLIN 1–VPS34 core complex to generate autophagosomes, double-membraned vesicles that transfer cellular contents to lysosomes.

MAP1LC3A (Microtubule-associated protein 1 light chain 3 alpha) up-regulates Autophagosome_formation (phenotype) (indirect).
  Evidence (PMID 20921139; Homo sapiens, fibroma cell): We assessed both conversion of LC3-I to its cleaved and lipidated form LC3-II and its translocation to autophagic structures, two steps in autophagosome formation

MAP1LC3B (Microtubule-associated protein 1 light chain 3 beta) up-regulates Autophagosome_formation (phenotype) (indirect).
  Evidence (PMID 20921139; Homo sapiens): We assessed both conversion of LC3-I to its cleaved and lipidated form LC3-II and its translocation to autophagic structures, two steps in autophagosome formation

MAP1LC3C (Microtubule-associated protein 1 light chain 3 gamma) up-regulates Autophagosome_formation (phenotype) (indirect).
  Evidence (PMID 20921139; Homo sapiens, fibroma cell): We assessed both conversion of LC3-I to its cleaved and lipidated form LC3-II and its translocation to autophagic structures, two steps in autophagosome formation

Vps34 Complex I (complex: BECN1, ATG14, PIK3C3, PIK3R4) up-regulates Autophagosome_formation (phenotype) (indirect).
  Evidence (PMID 30397185): PtdIns3P recruits specific recognition modules that are common in protein-sorting pathways, such as autophagy and endocytic sorting. It is best characterized in two heterotetramers, complexes I and II. Complex I is composed of VPS34, VPS15, Beclin 1, and autophagy-related gene (ATG)14L, whereas complex II replaces ATG14L with UVRAG.  Complexes I and II are critical for early events in autophagy and endocytic sorting, respectively.

Vps34 Complex II (complex: BECN1, PIK3C3, PIK3R4, UVRAG) up-regulates Autophagosome_formation (phenotype) (indirect).
  Evidence (PMID 30397185): PtdIns3P recruits specific recognition modules that are common in protein-sorting pathways, such as autophagy and endocytic sorting. It is best characterized in two heterotetramers, complexes I and II. Complex I is composed of VPS34, VPS15, Beclin 1, and autophagy-related gene (ATG)14L, whereas complex II replaces ATG14L with UVRAG.  Complexes I and II are critical for early events in autophagy and endocytic sorting, respectively.